Schematic diagram showing the main molecular targets of luteolin during the initial steps of the metastatic cascade
Multi-Faceted Role of Luteolin in Cancer Metastasis: EMT, Angiogenesis, ECM Degradation and Apoptosis. Maria Teresa Rocchetti, et al. Int J Mol Sci. 2023 May;24(10). PMC10218870, F1

Schematic diagram showing the main molecular targets of luteolin during the initial steps of the metastatic cascade. The flavone interferes with the epithelial-mesenchymal transition (EMT) by inhibiting the expression of N-cadherin, vimentin and several molecular regulators of mesenchymal cell phenotype (e.g., miRNs, HIF-1/VEGF axis, etc.), whereas it enhances the epithelial features. Luteolin exerts anti-angiogenic effects, mainly by blocking the VEGF/VEGFRs signaling pathway and by inhibiting MMPs. Moreover, this compound hampers cell invasiveness by slowing down the extracellular matrix (ECM) degradation through the blockade of MMPs activation and a set of related intracellular pathways. Luteolin induces apoptosis (both the intrinsic and extrinsic routes) by acting on the expression and activities of correlated effectors

Automatic matches of the figure's words to Homo sapiens gene names (unchecked): BAX, MDM2, CDH2, NOTCH1, CDH1, SRC, STAT3, MTOR, FZD6
